CRP (Homo sapiens): relations recorded in Comparative Toxicogenomics Database
Pathway Commons computed the links between genes from records about chemicals. Many just mean that two genes share a chemical or a treatment in the cited papers.

CRP changes the state of RETN.
CRP controls expression of CCL2; NOS3; RETN; TNF.
CRP has its expression controlled by GSTM1 [PMID 23484121]; GSTP1 [PMID 23484121]; GSTT1 [PMID 23484121]; IL1A [PMID 17884346]; IL1B [PMID 17884346]; IL6; SIRT1 [PMID 27989594]; TNF.
CRP has its state changed by ABCC2 [PMID 19675143, 29681089]; AGTR1 [PMID 19675143, 26599707]; AHR [PMID 16962105]; APP [PMID 19675143, 33971107]; BICD1 [PMID 19675143, 31846791]; CAT [PMID 19675143, 30477822]; CDH13 [PMID 19675143, 30476760]; CYP1A1 [PMID 19675143, 29627601, 29681089]; CYP1A2 [PMID 19675143, 29681089]; CYP2B6 [PMID 19675143, 29681089]; CYP2C19 [PMID 19675143, 29681089]; CYP2D6 [PMID 19675143, 29681089]; CYP3A4 [PMID 24246759, 27313093]; GEMIN4 [PMID 19675143]; GPX4 [PMID 16962105, 22433871]; GRB14 [PMID 19675143, 27281273]; GSTP1 [PMID 19675143, 22228263, 24117884, 24246759, 27313093, 30477822]; IL1F10 [PMID 19675143, 31846791]; IL1RN [PMID 19675143, 31846791]; IL6 [PMID 19675143, 25133672, 26911440]; KCNQ1 [PMID 19675143, 27281273]; MIR149 [PMID 19675143, 34331613]; NAT2 [PMID 19675143, 29681089]; NOX4 [PMID 16962105, 22433871]; PAFAH2 [PMID 16962105, 22433871].
CRP has its state changed by PCYT1A [PMID 16962105, 18930839]; PEMT [PMID 16962105, 29416063]; PLPP6 [PMID 16962105, 18930839]; PNPLA6 [PMID 16962105, 36336212]; PRKAA2 [PMID 19675143, 29753072]; PSEN1 [PMID 19675143, 33971107]; PTPRD [PMID 19675143, 27281273]; SLCO1B1 [PMID 19675143, 29681089]; SLCO1B3 [PMID 19675143, 29681089]; SOD2 [PMID 19675143, 30477822]; TAB2 [PMID 19675143]; TNF [PMID 16962105, 22433871]; TRPV1 [PMID 19675143, 26599707]; UBE2E2 [PMID 19675143, 27281273]; VPS26A [PMID 19675143, 27281273]; XPC [PMID 19675143, 26655675].
CRP is affected by (4Z,7Z,10Z,13Z,16Z)-docosa-4,7,10,13,16-pentaenoic acid [PMID 22113248]; (R,R,R)-alpha-tocopherol [PMID 18191645]; 1-O-palmitoyl-2-O-(5-oxovaleryl)-sn-glycero-3-phosphocholine [PMID 16386258]; 17alpha-ethynylestradiol [PMID 10959719, 12616983, 14557435, 15769986, 16982228, 17105841 and 1 more]; 17beta-estradiol [PMID 12616983, 12876635, 15970291, 20838740]; 2-(2-amino-3-methoxyphenyl)chromen-4-one [PMID 17388968]; 2-trans,6-trans,10-trans-geranylgeranyl diphosphate [PMID 18023360]; 3,3',4,4',5-pentachlorobiphenyl [PMID 26519613]; 3,3',4,4'-tetrachlorobiphenyl [PMID 26519613]; 6-chloro-2,3,4,9-tetrahydro-1H-carbazole-1-carboxamide [PMID 27989594]; Aluminum [PMID 27816692]; Arsenic [PMID 23761297]; Bromperidol [PMID 15298663]; Copper [PMID 27816692]; D-penicillamine [PMID 241598]; Eicosapentaenoic Acid [PMID 17237316]; L-ascorbic acid [PMID 16517955]; Monobutylphthalate [PMID 32015430]; N-Nitrosopyrrolidine [PMID 32234424]; Niacin [PMID 16950175, 18420099, 24319627]; Nicotinic acid [PMID 16950175, 18420099, 24319627]; Nonidet P-40 [PMID 26552463]; O-methyleugenol [PMID 32234424]; Pentoxifylline [PMID 14970111]; Platelet Activating Factor [PMID 16386258].
CRP is affected by Resveratrol [PMID 17388968, 23298135, 24319627, 31943712]; Rosiglitazone [PMID 16002742, 16644639, 18541328]; SB 203580 [PMID 17388968]; Tea [PMID 19963031]; Vitamin E [PMID 16517955, 17237316, 20370442]; Zinc deficiency [PMID 20427734, 27816692]; abacavir [PMID 19891054]; acalabrutinib [PMID 32503877]; aflatoxin B1 [PMID 19770486, 22100608]; alclofenac [PMID 241598]; alloy [PMID 27816692]; amiodarone [PMID 19225199]; amlodipine [PMID 18389332]; atorvastatin [PMID 16025360, 16360360, 17673219, 18389332, 21584495]; benzbromarone [PMID 21329621]; benzo[a]pyrene [PMID 19770486, 27901495, 32234424]; bezafibrate [PMID 11893366]; bis(2-ethylhexyl) phthalate [PMID 31163220]; bivalirudin [PMID 16118546]; cadmium atom [PMID 24376830]; calcitriol [PMID 21350317]; candesartan [PMID 14620923, 16443859]; carbon monoxide [PMID 18629312]; carvedilol [PMID 15047035]; celecoxib [PMID 12551863].
CRP is affected by chromium(6+) [PMID 28596144]; clozapine [PMID 17685758]; cocaine [PMID 11988210]; colesevelam hydrochloride [PMID 16616026]; copper(II) sulfate [PMID 19549813]; cyanocob(III)alamin [PMID 16517955]; cyclosporin A [PMID 19770486, 24971338, 27989131]; cyproterone acetate [PMID 14557435]; daidzein [PMID 16332659]; delta-tocotrienol [PMID 24319627]; desogestrel [PMID 17105841]; diclofenac [PMID 27313093]; dienogest [PMID 15970291]; disodium selenite [PMID 12867288]; docosahexaenoic acid [PMID 17237316, 22113248]; doxazosin [PMID 16680063]; eptifibatide [PMID 16391376]; ethanol [PMID 27989594]; ezetimibe [PMID 18420099, 20152243]; fenofibrate [PMID 16123850, 16443859]; flucloxacillin [PMID 16943303]; flunitrazepam [PMID 15298663]; folic acid [PMID 16491109, 16517955, 17237316]; fosfomycin [PMID 12680319]; gamma-tocopherol [PMID 18191645].
CRP is affected by genistein [PMID 16332659]; gestodene [PMID 12616983]; heparin [PMID 16026400, 16391376]; indinavir [PMID 15622323]; iron(2+) sulfate (anhydrous) [PMID 17119383, 19428942]; iron(III) citrate [PMID 29959986]; ivermectin [PMID 8555762]; kaempferol [PMID 17184768]; lead(0) [PMID 23484121]; levonorgestrel [PMID 15769986]; lipopolysaccharide [PMID 12057914, 15824212, 17321000, 19675143, 20699433, 21584495 and 2 more]; medroxyprogesterone acetate [PMID 15990257, 17882670]; metformin [PMID 14557435]; mevalonic acid [PMID 18023360]; milrinone [PMID 11772795]; mono(2-ethyl-5-hydroxyhexyl) phthalate [PMID 21349512]; mono(2-ethyl-5-oxohexyl) phthalate [PMID 21349512, 32015430]; monobenzyl phthalate [PMID 21349512]; morphine [PMID 18980684]; nickel atom [PMID 31943712]; nitrogen dioxide [PMID 18629312, 22306530]; nomegestrol [PMID 17882670]; nomegestrol acetate [PMID 15990257]; norethisterone acetate [PMID 17903073]; norgestimate [PMID 16982228].
CRP is affected by obeticholic acid [PMID 27939613]; oleic acid [PMID 17237316]; olmesartan [PMID 18360012]; pamidronate [PMID 9351880, 11683535]; paracetamol [PMID 29067470, 33387578]; perfluorobutanesulfonic acid [PMID 33772556]; perfluorononanoic acid [PMID 32588087]; perfluorooctane-1-sulfonic acid [PMID 33772556]; perfluorooctanoic acid [PMID 33772556]; pesticide [PMID 32949615]; phenobarbital [PMID 19084549]; phosphatidylcholine(1+) [PMID 16962105]; pioglitazone [PMID 28705172]; pterostilbene [PMID 24319627]; quercetin [PMID 17184768, 17388968, 21601209, 24319627]; riboflavin [PMID 16517955]; rifampicin [PMID 16943303]; rifamycin SV [PMID 1568518]; rosuvastatin calcium [PMID 21562509]; salvianolic acid B [PMID 27989594]; simvastatin [PMID 15184351, 15824212, 17105841, 18023360, 18420099, 20152243]; sodium arsenite [PMID 21911445, 22521605, 29301061]; telmisartan [PMID 20555330]; testosterone [PMID 33359661]; thalidomide [PMID 11339241].
CRP is affected by tibolone [PMID 17882670]; valproic acid [PMID 29154799]; vancomycin [PMID 12680319]; wortmannin [PMID 16263508]; zinc dichloride [PMID 19428942].